Pathway: D-alanine biosynthesis
Organism: Francisella tularensis subsp. tularensis (strain WY96-3418)

Class: Amino-acid biosynthesis

Sub-pathway: D-alanine from L-alanine
Step 1 of 1: Alanine racemase, gene alr (FTW_1439), UniProt A4IZ25, EC 5.1.1.1
  L-alanine = D-alanine [RHEA:20249]
  Cofactors: pyridoxal 5'-phosphate
  Evidence for the pathway: by sequence model
